Tbce (MGI:MGI:1917680)
Organism: Mus musculus
Type: Gene Ontology causal activity model

Annotated activities:
- Tbce acts causally upstream of or within tubulin complex assembly [author statement supported by traceable reference: PMID 12389029]
- Tbce acts causally upstream of or within protein folding [author statement supported by traceable reference: PMID 12446740]
- Tbce acts causally upstream of or within developmental growth [mutant phenotype: PMID 7472523]
- Tbce acts causally upstream of or within peripheral nervous system neuron axonogenesis [mutant phenotype: PMID 7472523]
- Tbce acts causally upstream of or within microtubule cytoskeleton organization [mutant phenotype: PMID 12389029]
- Tbce acts causally upstream of or within adult locomotory behavior [mutant phenotype: PMID 7472523]
- Tbce acts causally upstream of or within axonogenesis [mutant phenotype: PMID 12446740]
- Tbce acts causally upstream of or within muscle atrophy [mutant phenotype: PMID 7472523]
- Tbce acts causally upstream of or within post-embryonic development [mutant phenotype: PMID 7472523]
- Tbce has protein folding chaperone [author statement supported by traceable reference: PMID 12446740]